Pathway figure: GA targeting and ROS generation capacity of the AIEgens, as well as the apoptosis pathway caused by Golgi oxidative stress
Paper: Golgi apparatus-targeted aggregation-induced emission luminogens for effective cancer photodynamic therapy. Minglun Liu, et al. Nat Commun. 2022;13:2179. PMC9023483, F1
Automatic matches of the figure's words to Mus musculus gene names (unchecked): Ps, Bax, Casp3

Caption: a The chemical structures of AIEgens with different GA targeting (PCC values) and ROS generation abilities (kd: nmol/min): decomposition rates of ABDA in the presence of different AIEgens. b Schematic illustration of AIEgen induced GA stress and the crosstalk between GA and mitochondria for cell apoptosis upon PDT.
